Type: peptide

Targets:
1. AT1 receptor [AGTR1] (agonist, biased agonist; pKi 8.6; human; PMID 30639099)
2. AT1 receptor [AGTR1] (agonist, biased agonist; pEC50 5.7; human)

Ligand: TRV023